Mesna
Danio rerio, Comparative Toxicogenomics Database, MeSH D015080

Interactions in context:
- [Gold analog co-treated with Mesna] results in decreased expression of BTR29 mRNA (PMID 22263968)
- [Gold analog co-treated with Mesna] results in decreased expression of HOXC9A mRNA (PMID 22263968)
- [Gold analog co-treated with Mesna] results in decreased expression of PDE10A mRNA (PMID 22263968)
- [Gold analog co-treated with Mesna] results in decreased expression of PTRH1 mRNA (PMID 22263968)
